3,5-Dihydroxyphenylpropanoate
KEGG compound C22602
Also called: 3-(3,5-Dihydroxyphenyl)propionic acid

## Properties
  Formula: C9H10O4
  Exact mass: 182.0579
  Mol weight: 182.17

## Classification
  Dietary phytochemicals [br08012.html] > Flavonoids

## Cross-references
  CAS: 26539-01-5
  PubChem: 497619961
